T-box(Asn) regulon
Clostridium bolteae ATCC BAA-613, RegPrecise 3

Biological process: Amino acid metabolism
Effector: Asn-tRNA
Regulator family: RF00230
Regulog: T-box(Asn) - Clostridiaceae
Regulator type: RNA regulatory element
Size: 4 genes in 1 operons
Method: comparative genomics reconstruction; positions are relative to the first gene's start codon

Regulated operons:
Operon aspS2-gatC-gatA-gatB
  Element: CAACAGCAATGAAAG... at -419 (score 56)
  aspS2 (CLOBOL_01137): Aspartyl-tRNA synthetase (EC 6.1.1.12)
  gatC (CLOBOL_01138): Aspartyl-tRNA(Asn) amidotransferase subunit C (EC 6.3.5.6) @ Glutamyl-tRNA(Gln) amidotransferase subunit C (EC 6.3.5.7)
  gatA (CLOBOL_01139): Aspartyl-tRNA(Asn) amidotransferase subunit A (EC 6.3.5.6) @ Glutamyl-tRNA(Gln) amidotransferase subunit A (EC 6.3.5.7)
  gatB (CLOBOL_01140): Aspartyl-tRNA(Asn) amidotransferase subunit B (EC 6.3.5.6) @ Glutamyl-tRNA(Gln) amidotransferase subunit B (EC 6.3.5.7)
